Apiforol
KEGG compound C12124

Properties
- Formula: C15H14O5
- Exact mass: 274.0841
- Mol weight: 274.27

Reactions
- Naringenin + NADPH + H+ <=> Apiforol + NADP+ (R06610, EC 1.1.1.234)

Pathways
- Flavonoid biosynthesis (map00941)

Classification
- Lipids > PK  Polyketides > PK12 Flavonoids > PK1202 Flavans, Flavanols and Leucoanthocyanidins
- Phytochemical compounds > Flavonoids > Flavonoids > Flavan 4-ols

Cross-references
- CAS: 55167-29-8
- PubChem: 14271
- ChEBI: 74812
- KNApSAcK: C00008975
- NIKKAJI: J972.197E
